2-polyprenylphenol 6-hydroxylase
Rhea reaction RHEA:27790

Enzyme classification: EC 1.14.13.240, 2-polyprenylphenol 6-hydroxylase
Equation: 2-all-trans-octaprenylphenol + NADPH + O2 + H(+) = 3-(all-trans-octaprenyl)benzene-1,2-diol + NADP(+) + H2O
Left side:
- 2-all-trans-octaprenylphenol [2-octaprenylphenol]: CHEBI:40407; formula C46H70O, charge 0; SMILES CC(C)=CCC/C(C)=C/CC/C(C)=C/CC/C(C)=C/CC/C(C)=C/CC/C(C)=C/CC/C(C)=C/CC/C(C)=C/Cc1ccccc1O
- NADPH [NADPH(4−)]: CHEBI:57783; formula C21H26N7O17P3, charge -4; SMILES NC(=O)C1=CN([C@@H]2O[C@H](COP(=O)([O-])OP(=O)([O-])OC[C@H]3O[C@@H](n4cnc5c(N)ncnc54)[C@H](OP(=O)([O-])[O-])[C@@H]3O)[C@@H](O)[C@H]2O)C=CC1
- O2 [dioxygen]: CHEBI:15379; formula O2, charge 0; SMILES O=O
- H(+) [hydron]: CHEBI:15378; formula H, charge 1; SMILES [H+]
Right side:
- 3-(all-trans-octaprenyl)benzene-1,2-diol: CHEBI:1233; formula C46H70O2, charge 0; SMILES CC(C)=CCC/C(C)=C/CC/C(C)=C/CC/C(C)=C/CC/C(C)=C/CC/C(C)=C/CC/C(C)=C/CC/C(C)=C/Cc1cccc(O)c1O
- NADP(+) [NADP(3−)]: CHEBI:58349; formula C21H25N7O17P3, charge -3; SMILES NC(=O)c1ccc[n+]([C@@H]2O[C@H](COP(=O)([O-])OP(=O)([O-])OC[C@H]3O[C@@H](n4cnc5c(N)ncnc54)[C@H](OP(=O)([O-])[O-])[C@@H]3O)[C@@H](O)[C@H]2O)c1
- H2O [water]: CHEBI:15377; formula H2O, charge 0; SMILES O
Reaction SMILES (left to right): CC(C)=CCC/C(C)=C/CC/C(C)=C/CC/C(C)=C/CC/C(C)=C/CC/C(C)=C/CC/C(C)=C/CC/C(C)=C/CC1=C(O)C=CC=C1.NC(=O)C1=CN([C@@H]2O[C@H](COP(=O)([O-])OP(=O)([O-])OC[C@H]3O[C@@H](N4C=NC5=C4N=CN=C5N)[C@H](OP(=O)([O-])[O-])[C@@H]3O)[C@@H](O)[C@H]2O)C=CC1.O=O.[H+]>>CC(C)=CCC/C(C)=C/CC/C(C)=C/CC/C(C)=C/CC/C(C)=C/CC/C(C)=C/CC/C(C)=C/CC/C(C)=C/CC1=C(O)C(O)=CC=C1.NC(=O)C1=CC=C[N+]([C@@H]2O[C@H](COP(=O)([O-])OP(=O)([O-])OC[C@H]3O[C@@H](N4C=NC5=C4N=CN=C5N)[C@H](OP(=O)([O-])[O-])[C@@H]3O)[C@@H](O)[C@H]2O)=C1.[H]O[H]
Status: approved, chemically balanced.
Gene Ontology function: GO:0019168 2-polyprenylphenol 6-hydroxylase activity
Cross-references: EcoCyc 2-OCTAPRENYLPHENOL-HYDROX-RXN; MetaCyc 2-OCTAPRENYLPHENOL-HYDROX-RXN; KEGG R04987
Specific form of: a 2-(all-trans-polyprenyl)phenol + NADPH + O2 + H(+) = a 3-(all-trans-polyprenyl)benzene-1,2-diol + NADP(+) + H2O (RHEA:55892)

Enzymes curated in Swiss-Prot (1 proteins, 1 organisms):
- Escherichia coli (strain K12): ubiI, 2-octaprenylphenol hydroxylase (P25535; experimental; PMID:23709220)

Literature: PMID:23709220, PMID:4323297, PMID:10802164, PMID:27822549
